Target: MYCN
Organism: Homo sapiens
Identifier: P04198
Protein name: N-myc proto-oncogene protein

Regulation collected from pathway and interaction resources:
1. GSK3B (Glycogen synthase kinase-3 beta) inhibits MYCN [NetworKIN, PhosphoSite, REACH, SIGNOR, SPIKE, Sparser; PMID 17570479, 20530674, 21885865, 22789543, 27728805, 31452837, 33981003, 17145710]
2. MTOR (Serine/threonine-protein kinase mTOR) acts on MYCN [HPRD, PhosphoSite, iPTMnet, phosphoELM; PMID 19111882, 27571165, 34258104]
3. E2F1 (Transcription factor E2F1) activates MYCN [ACSN, SPIKE, Wang; PMID 12438307, 18319725]
4. E2F2 (Transcription factor E2F2) activates MYCN [ACSN, SPIKE; PMID 12438307, 18319725]
5. E2F3 (Transcription factor E2F3) activates MYCN [ACSN, SPIKE; PMID 12438307, 18319725]
6. CSNK2A1 (Casein kinase II subunit alpha) acts on MYCN [HPRD, HPRD-phos, PhosphoNetworks, PhosphoPoint, PhosphoSite, SIGNOR, iPTMnet, phosphoELM; PMID 1425701]
7. CSNK2A2 (Casein kinase II subunit alpha') acts on MYCN [HPRD, HPRD-phos, PhosphoPoint, PhosphoSite, SIGNOR, iPTMnet, phosphoELM; PMID 1425701]
8. HUWE1 (E3 ubiquitin-protein ligase HUWE1) inhibits MYCN [SIGNOR; PMID 33628735]
9. SP1 (Transcription factor Sp1) activates (majority of sources) or inhibits MYCN [ExTRI, NTNU.Curated, ORegAnno, TRRUST, DoRothEA confidence D; PMID 14567977, 14645238, 21123453, 22815527]
10. E2F1 (Transcription factor E2F1) induces transcription of MYCN [DoRothEA-A, ExTRI, HOCOMOCO, HTRI, HTRIdb, JASPAR, NTNU.Curated, TFactS, TRRUST, DoRothEA confidence A; PMID 12438307, 14645238, 16931907]
11. MYCN (N-myc proto-oncogene protein) induces transcription of MYCN [ExTRI, NTNU.Curated; PMID 15382088, 19766596, 1986238]
12. GLI3 (Transcription activator GLI3) represses transcription of MYCN [SIGNOR; PMID 17419683, 19860666]
13. SP3 (Transcription factor Sp3) induces transcription of MYCN [ExTRI, NTNU.Curated, RegNetwork, TRED, TRRUST, DoRothEA confidence A; PMID 14567977, 14645238]
14. CTNNB1 (Catenin beta-1) induces transcription of MYCN [TFactS; PMID 15907834]
15. E2F2 (Transcription factor E2F2) induces transcription of MYCN [DoRothEA-A, ExTRI, HTRI, HTRIdb, NTNU.Curated, TFactS, DoRothEA confidence A; PMID 12438307]
16. E2F3 (Transcription factor E2F3) induces transcription of MYCN [DoRothEA-A, ExTRI, HTRI, HTRIdb, TFactS, DoRothEA confidence A; PMID 12438307]
17. ENO1 (Alpha-enolase) induces transcription of MYCN [TRRUST; PMID 15382088]
18. ETS1 (Protein C-ets-1) induces transcription of MYCN [ExTRI, NTNU.Curated, PAZAR, DoRothEA confidence D; PMID 9285565]
19. ETS2 (Protein C-ets-2) induces transcription of MYCN [ExTRI, NTNU.Curated; PMID 9285565]
20. ETV4 (ETS translocation variant 4) induces transcription of MYCN [ExTRI, NTNU.Curated; PMID 9285565]
21. GLI1 (Transcription activator GLI1) induces transcription of MYCN [GEREDB, SIGNOR; PMID 19860666]
22. GLI1+GLI2 complex induces transcription of MYCN [SIGNOR; PMID 32766732]
23. HDAC2 (Histone deacetylase 2) regulates transcription of MYCN [TRRUST; PMID 15382088]
24. HOXA10 (Homeobox protein Hox-A10) inhibits (majority of sources) or activates MYCN [SIGNOR, TRRUST, DoRothEA confidence D; PMID 21261500]
25. HOXA9 (Homeobox protein Hox-A9) induces transcription of MYCN [SIGNOR, TRRUST, DoRothEA confidence D; PMID 21261500]
26. KLF10 (Krueppel-like factor 10) represses transcription of MYCN [ExTRI, NTNU.Curated; PMID 17951258]
27. MXI1 (Max-interacting protein 1) induces transcription of MYCN [TRRUST, DoRothEA confidence D; PMID 15382088]
28. NCOR2 (Nuclear receptor corepressor 2) induces transcription of MYCN [TRRUST; PMID 21212796]
29. NR1D2 (Nuclear receptor subfamily 1 group D member 2) represses transcription of MYCN [ExTRI, NTNU.Curated; PMID 9121434]
30. PAX5 (Paired box protein Pax-5) induces transcription of MYCN [TRRUST, DoRothEA confidence D; PMID 9545244]
31. PIAS2 (E3 SUMO-protein ligase PIAS2) represses transcription of MYCN [TRRUST; PMID 21123453]
32. POU5F1+SOX17 complex induces transcription of MYCN [SIGNOR; PMID 31583686]
33. RORA (Nuclear receptor ROR-alpha) induces transcription of MYCN [ExTRI, NTNU.Curated; PMID 9121434]
34. SMAD4 (SMAD family member 4) induces transcription of MYCN [ExTRI, NTNU.Curated; PMID 17585069]
35. SOX2 (Transcription factor SOX-2) induces transcription of MYCN [IntAct, Pavlidis2021, DoRothEA confidence D; PMID 21532573]
36. TAL1 (T-cell acute lymphocytic leukemia protein 1) induces transcription of MYCN [TRRUST, DoRothEA confidence D; PMID 24334727]
37. TBX2 (T-box transcription factor TBX2) represses transcription of MYCN [ExTRI, NTNU.Curated; PMID 15843407]
38. TCF7L1 (Transcription factor 7-like 1) represses transcription of MYCN [Pavlidis2021; PMID 24832538]
39. WT1 (Wilms tumor protein) represses transcription of MYCN [ExTRI, GEREDB, NTNU.Curated, RegNetwork, TRED, TRRUST, DoRothEA confidence A; PMID 10470095]
40. YBX1 (Y-box-binding protein 1) induces transcription of MYCN [TRRUST, DoRothEA confidence D; PMID 17072343]
41. hsa-miR-34a targets the mRNA of MYCN [miR2Disease, miRDeathDB, miRTarBase, miRecords, ncRDeathDB; PMID 18504438, 19890883, 18505919, 19461653, 22020437, 22662276, 25348795, 27764804]
42. hsa-miR-34a* targets the mRNA of MYCN [miRDeathDB, ncRDeathDB; PMID 18504438, 19890883, 18505919]
43. hsa-miR-34b-3p targets the mRNA of MYCN [miRDeathDB, miRTarBase; PMID 18504438, 22020437]
44. hsa-miR-449 targets the mRNA of MYCN [miRTarBase; PMID 26891231, 27764804]
45. hsa-let-7e-5p targets the mRNA of MYCN [miRTarBase; PMID 23774216]
46. hsa-miR-101-3p targets the mRNA of MYCN [miR2Disease, miRTarBase, miRecords; PMID 14697198]
47. hsa-miR-184 targets the mRNA of MYCN [ncRDeathDB; PMID 17283129]
48. hsa-miR-29a-3p targets the mRNA of MYCN [miRTarBase; PMID 21835775]
49. hsa-miR-34b;hsa-miR-34b* targets the mRNA of MYCN [miRDeathDB; PMID 18504438]
50. hsa-miR-34c-5p targets the mRNA of MYCN [miRTarBase; PMID 22020437]
51. Small molecules without a cited paper, each acts on MYCN: 11296583, 135565082, 23725625, 24775005, 24958200, 3009, 36462, 444795, 5978, 6918837 [CancerDrugsDB]
52. Phosphorylation at Thr58 by GSK3B [KEA, PhosphoSite, REACH, SIGNOR, Sparser; PMID 17570479, 20530674, 21885865, 22789543, 27728805, 31452837, 33981003]
53. Phosphorylation at Ser62 by MAPK1 [KEA, PhosphoSite; PMID 17570479]; MAPK3 [PhosphoSite]; MTOR [HPRD, PhosphoSite, phosphoELM]
54. Phosphorylation at Ser261 by CSNK2A1 [HPRD, KEA, PhosphoNetworks, PhosphoSite, SIGNOR, phosphoELM; PMID 1425701]; CSNK2A2 [HPRD, KEA, PhosphoSite, SIGNOR, phosphoELM; PMID 1425701]
55. Phosphorylation at Ser263 by CSNK2A1 [HPRD, KEA, PhosphoNetworks, PhosphoSite, SIGNOR, phosphoELM; PMID 1425701]; CSNK2A2 [HPRD, KEA, PhosphoSite, SIGNOR, phosphoELM; PMID 1425701]
56. Binding partners, no direction known: AURKA [HINT, IntAct, Lit-BM-17, SPIKE; PMID 19111882, 23792191, 25175806, 27728805, 27837025, 36601802]; FBXW7 [BioGRID, HINT, SPIKE; PMID 37461251, 19111882, 27837025, 35013218, 20399964]; MAX [BioGRID, HINT, HPRD, IntAct, Lit-BM-17, SPIKE; PMID 24859015, 26062444, 10229200, 10597290, 18003922, 1935896, 2006410, 23792191, 25175806, 27728805, 17289033, 18488021, 20946988, 17145710]; NMI [HINT, HPRD, Lit-BM-17, MPPI, SPIKE; PMID 10597290, 8668343, 9781816, 17145710]; ZBTB17 [HINT, IntAct; PMID 21123453, 26766587]

Intercellular roles and location: intracellular